imidazole glycerol-phosphate dehydratase (Imidazoleglycerol-phosphate dehydratase 2, chloroplastic, HISN5B, UniProt O23346)

Organism: Arabidopsis thaliana
EC: 4.2.1.19

Reactions catalysed:
D-Erythro-imidazole-glycerol-phosphate => Water + Imidazole acetol-phosphate